Organism: Chelativorans sp. (strain BNC1)

Sub-pathway: N-formimidoyl-L-glutamate from L-histidine
Step 1 of 3: Histidine ammonia-lyase, gene hutH (Meso_2985), UniProt Q11E18, EC 4.3.1.3
  L-histidine = trans-urocanate + NH4(+) [RHEA:21232]
  Location: Cytoplasm
  Evidence for the pathway: by sequence model
Step 2 of 3: Urocanate hydratase, gene hutU (Meso_2983), UniProt Q11E20, EC 4.2.1.49
  4-imidazolone-5-propanoate = trans-urocanate + H2O [RHEA:13101]
  Cofactors: NAD(+)
  Location: Cytoplasm
  Evidence for the pathway: by sequence model
Step 3 of 3: Imidazolonepropionase, gene hutI (Meso_2986), UniProt Q11E17, EC 3.5.2.7
  4-imidazolone-5-propanoate + H2O = N-formimidoyl-L-glutamate [RHEA:23660]
  Cofactors: Zn(2+), Fe(3+)
  Location: Cytoplasm
  Evidence for the pathway: by sequence model

Pathway: L-histidine degradation into L-glutamate (amino-acid degradation) in Chelativorans sp. (strain BNC1).
